Signal peptidase complex, SEC11A variant
Organism: Homo sapiens
Complex Portal accession: CPX-2847
Assembly: Heterotetramer

Catalyzes the cleavage of N-terminal signal sequences of proteins targeted to the endoplasmic reticulum. The complex cleaves the signal peptides of most secretory and many membrane proteins as soon as the lumenal domain of the translocating polypeptide is large enough to expose its cleavage site to the enzyme, during the translocation of the protein through the translocon pore into the endoplasmic reticulum. The complex specifically cleaves N- terminal signal peptides that contain a hydrophobic alpha-helix (h-region) shorter than 18-20 amino acids

Properties: SEC11 interacts with SPCS3 to form a globular luminal body consisting solely of beta sheets. The transmembrane domains of SPC2 and SEC11 on one side and SPCS1 and SPCS3 on the other form two distinct three-helix bundles, which frame a characteristic 15A-wide, lipid-filled window in the membrane. SPCS1 and SPCS2 form a clamp-like structure that orients the transmembrane segments of SEC11 and SPCS3. Substrate selectivity is achieved through the combination of two key binding determinants - a shallow, hydrophobic signal peptide scissile region-binding pocket and membrane shaping by the complex which only allows allows signal peptides. with short a hydrophobic alpha-helix (h-region) shorter than 18-20 amino acids to diffuse into the transmembrane window and to access the c-region-binding pocket,

Gene Ontology: serine-type endopeptidase activity (GO:0004252); protein processing (GO:0016485); signal peptidase activity (GO:0009003); endoplasmic reticulum membrane (GO:0005789); signal peptidase complex (GO:0005787)

Components:
1. SPCS3 (Signal peptidase complex subunit 3, UniProt P61009), 1 copy
2. SEC11A (Signal peptidase complex catalytic subunit SEC11A, UniProt P67812), 1 copy
3. SPCS2 (Signal peptidase complex subunit 2, UniProt Q15005), 1 copy
4. SPCS1 (Signal peptidase complex subunit 1, UniProt Q9Y6A9), 1 copy

EC: 3.4.21.89
Reactome: R-HSA-264960
PDB structures: 7P2P
EMDB maps: EMD-13171
Evidence: physical interaction evidence used in manual assertion (ECO:0000353); intact:EBI-27112849
References: PMID 34388369